GRIK1: pathway-derived functional interactions
Reactome functional interaction network. Organism: Homo sapiens.

- GRIK1 acts on [catalysis] RAC1, RHOG, RHOJ, RHOQ.
- GRIK1 is functionally linked, without direction, to [same complex, shared input] HTT.
- GRIK1 is functionally linked, without direction, to [same complex] DLG3, DLG4, GRIK2, GRIK4, GRIK5, GRIN1, GRIN2A, GRIN2B, GRIN2C, GRIN2D, GRIN3A, HAP1.